ADH1B: innate immunity interactions
Curated in InnateDB. Organism: Homo sapiens.

ADH1B interacts with YWHAE (physical association). anti tag coimmunoprecipitation, epithelial cell, embryonic kidney cell line, PMID 20462248; affinity chromatography technology, PMID 20462248